MNXR100485: Bicarbonate transport (Na/HCO3 cotransport periplasme)

Reaction: hydrogencarbonate (MNXM1094693) [side 1] + Na(+) (MNXM27) [side 1] = hydrogencarbonate (MNXM1094693) [side 2] + Na(+) (MNXM27) [side 2]
Mass and charge balanced. Transport between compartments.
Compounds:
- hydrogencarbonate (MNXM1094693; chebi:17544), CHO3, charge -1, SMILES [H]OC(=O)[O-]
- Na(+) (MNXM27; chebi:29101), Na, charge 1, SMILES [Na+]

The same reaction in each source database:
- BiGG H2CO3_NAt_syn (Bicarbonate transport (Na/HCO3 cotransport periplasme)): Bicarbonate [cytosol] + Sodium [cytosol] = Sodium [periplasm] + Bicarbonate [periplasm]
- BiGG HCO3_NAt (Bicarbonate transport (Na/HCO3 cotransport)): Bicarbonate [cytosol] + Sodium [cytosol] = Sodium [extracellular] + Bicarbonate [extracellular]
- BiGG NAHCO3t_h (Na/HCO3 cotransport, chloroplast): Bicarbonate [chloroplast] + Sodium [chloroplast] = Bicarbonate [cytosol] + Sodium [cytosol]
- BiGG NAHCO3t_m (Na/HCO3 transport, mitochondria): Bicarbonate [mitochondrion] + Sodium [mitochondrion] = Bicarbonate [cytosol] + Sodium [cytosol]
- MetaCyc TRANS-RXN1I0R-29 (sodium bicarbonate cotransporter): hydrogen carbonate [outside] + Na+ [outside] => hydrogen carbonate [inside] + Na+ [inside]
- Rhea 70267: hydrogencarbonate(in) + Na(+)(in) = hydrogencarbonate(out) + Na(+)(out)
- ModelSEED rxn12800 (bicarbonate transport (Na/HCO3 cotransport); HCO3T): H2CO3 [outside] + Na+ [outside] = H2CO3 [inside] + Na+ [inside]
- VMH HCO3_NAt: Bicarbonate [extracellular] + Sodium [extracellular] => Bicarbonate [cytosol] + Sodium [cytosol]
